Organism: Penicillium chrysogenum MT-12
Core enzymes: chimeric TS

Genes, in cluster order
- PcCS (BBF45518.1): terpene synthase PcCS

References: PMID 30179018, doi:10.1021/acs.orglett.8b02284

The cluster makes cyclopiane-type diterpene (FunBGCs FBGC00428).